Ortholog: multidrug efflux pump
KEGG ortholog K21133
Symbol: mexN

Functional classification
- KEGG Orthology (KO) > Brite Hierarchies > Protein families: signaling and cellular processes > Transporters
- Transporters > Other transporters > Electrochemical potential-driven transporters

Genes in model organisms
- Pseudomonas aeruginosa PAO1: PA1436

Cross-references
- COG: COG0841
- TC: 2.A.6.2.35

References
- Mima T et al. Gene cloning and properties of the RND-type multidrug efflux pumps MexPQ-OpmE and MexMN-OprM from Pseudomonas aeruginosa. Microbiol Immunol 49:999-1002 (2005) PMID:16301811
